Reaction: 2 NADH (MNXM10) + Diacylglyceryl-N,N,N-trimethylhomoserine (18:1(9Z)/18:1(9Z)) (MNXM146377) + O2 (MNXM735438) = Diacylglyceryl-N,N,N-trimethylhomoserine (18:1(9Z)/18:2(9Z,12Z)) (MNXM146378) + 2 NAD(+) (MNXM8) + 2 H2O (WATER)
Not balanced or not checked.
Compounds:
- NADH (MNXM10; chebi:57945), C21H27N7O14P2, charge -2, SMILES NC(=O)C1=CN([C@@H]2O[C@H](COP(=O)([O-])OP(=O)([O-])OC[C@H]3O[C@@H](N4C=NC5=C4N=CN=C5N)[C@H](O)[C@@H]3O)[C@@H](O)[C@H]2O)C=CC1
- Diacylglyceryl-N,N,N-trimethylhomoserine (18:1(9Z)/18:1(9Z)) (MNXM146377; biggM:dgts1819Z1819Z)
- O2 (MNXM735438; chebi:15379), O2, charge 0, SMILES O=O
- Diacylglyceryl-N,N,N-trimethylhomoserine (18:1(9Z)/18:2(9Z,12Z)) (MNXM146378; biggM:dgts1819Z1829Z12Z)
- NAD(+) (MNXM8; chebi:57540), C21H26N7O14P2, charge -1, SMILES NC(=O)C1=CC=C[N+]([C@@H]2O[C@H](COP(=O)([O-])OP(=O)([O-])OC[C@H]3O[C@@H](N4C=NC5=C4N=CN=C5N)[C@H](O)[C@@H]3O)[C@@H](O)[C@H]2O)=C1
- H2O (WATER; mnx:WATER), H2O, charge 0, SMILES [H]O[H]

The same reaction in each source database:
- BiGG: 2 H2O H2O + 2 Nicotinamide adenine dinucleotide + Diacylglyceryl-N,N,N-trimethylhomoserine (18:1(9Z)/18:2(9Z,12Z)) = 2 Nicotinamide adenine dinucleotide - reduced + O2 O2 + Diacylglyceryl-N,N,N-trimethylhomoserine (18:1(9Z)/18:1(9Z))
- ModelSEED: 2 NADH + O2 + 2 H+ + diacylglyceryl-N,N,N-trimethylhomoserine (18:1(9Z)/18:1(9Z)) = 2 H2O + 2 NAD + diacylglyceryl-N,N,N-trimethylhomoserine (18:1(9Z)/18:2(9Z,12Z))

Names: Oleate desaturase (18:1(9Z)/18:2(9Z,12Z)) (DGTS); oleate desaturase (18:1(9Z)/18:2(9Z,12Z)) (DGTS); R_DGTSDS1819Z1829Z12Z

Source identifiers: BiGG DGTSDS1819Z1829Z12Z, ModelSEED rxn34940
MetaNetX MNXR97337
